Compound: 5,6,7-Trimethoxycoumarin
KEGG compound C09313

## Properties
Formula: C12H12O5
Exact mass: 236.0685
Mol weight: 236.22

## Classification
Phytochemical compounds > Phenylpropanoids > Coumarins > Coumarins

## Cross-references
CAS: 55085-47-7
PubChem: 11504
ChEBI: 28126
KNApSAcK: C00002501
NIKKAJI: J672.787E
